Kinetic measurements of one enzymatic reaction
Syntrophus aciditrophicus: cyclohex-1-ene-1-carbonyl-CoA dehydrogenase (EC 1.3.8.10), SYNAS_02220 (Q2LQN9). Source: Cyclohexanecarboxyl-coenzyme A (CoA) and cyclohex-1-ene-1-carboxyl-CoA dehydrogenases, two enzymes involved in the fermentation of benzoate and crotonate in Syntrophus aciditrophicus (PMID 23667239).
  - forward direction; cofactor FAD; recombinant; pH 7, 30 °C; Km(S-1,5-Cyclohexadiene-1-carboxylate coenzymeA) 1.9e-05 ± 7e-06 M, concentration(S-1,5-Cyclohexadiene-1-carboxylate coenzymeA) 1.5e-05 to 0.0004 M, concentration(unknown compound) 0.002 to 0.02 mg/ml, concentration(Ferricenium hexafluorophosphate) 0.0002 M

Reaction: S-1,5-Cyclohexadiene-1-carboxylate coenzymeA + Ferricenium hexafluorophosphate <-> Benzoyl-CoA + Ferrocene + Hexafluorophosphate (SABIO-RK)